KMT2A (lysine methyltransferase 2A)
Homo sapiens, PhosphoSitePlus regulatory sites

Protein type: Cell cycle regulation; EC 2.1.1.43; METHYLTRANSFERASE; Methyltransferase; Methyltransferase, protein lysine; Oncoprotein; Transcription factor
UniProt: Q03164

Modified sites with a known effect (1):
- S516 phosphorylation: VHPPLPIsQSPENES | function: protein stabilization; molecular association, regulation; intracellular localization | process: cell cycle regulation | protein binding: SKP2 (disrupted) | note: accumulates on chromatin | PMID 20818375
